# IL1RAP-IL1RL1-IL33 complex

Organism: Homo sapiens
Source: CORUM
Cell line: in vitro system with human genes
Purification: nuclear magnetic resonance; x ray scattering
Reference: PMID 19836339

ST2 (IL1RL1) binds IL-33 and the IL-33/ST2 complex in turn binds IL-1RAcP (IL1RAP) with a stoichiometry of 1:1:1 (PMID: 17675517).

Subunits (3):
- IL1RAP (interleukin 1 receptor accessory protein): Interleukin-1 receptor accessory protein
- IL33 (interleukin 33): Interleukin-33
- IL33R (interleukin 33 receptor): Interleukin-1 receptor-like 1

Synonyms: IL-33-IL-1RAcP-ST2 complex
Functions: immune response; cytokine-mediated signaling pathway; response to cytokine; regulation of inflammatory response; positive regulation of NF-kappaB transcription factor activity
